Kluyveromyces_marxianus-GEM: Terpenoid backbone biosynthesis
Organism: Kluyveromyces marxianus
11 reactions and 9 genes.

reaction | equation | compartment | EC | gene rule | PMID
r_1059: (R)-Mevalonate:NADP+ oxidoreductase (CoA acylating) | 3-hydroxy-3-methylglutaryl-CoA + H+ + 2 NADPH → (R)-mevalonate + CoA + 2 NADP(+) | cytoplasm | 1.1.1.34 | HMG1 [KLMA_40445] | -
r_1060: ATP:(R)-mevalonate 5-phosphotransferase | (R)-mevalonate + ATP → (R)-5-phosphomevalonic acid + ADP + H+ | cytoplasm | 2.7.1.36 | ERG12 [KLMA_40418] | -
r_1061: ATP:(R)-5-phosphomevalonate phosphotransferase | (R)-5-phosphomevalonic acid + ATP → (R)-5-diphosphomevalonic acid + ADP | cytoplasm | 2.7.4.2 | ERG8 [KLMA_10313] | -
r_1054: ATP:(R)-5-diphosphomevalonate carboxy-lyase (adding ATP; isopentenyl-diphosphate-forming); | (R)-5-diphosphomevalonic acid + ATP → ADP + CO2 + isopentenyl diphosphate + phosphate | cytoplasm | 4.1.1.33 | MVD1 [KLMA_20246] | -
r_1052: (2E,6E)-farnesyl-diphosphate:isopentenyl-diphosphate farnesyltranstransferase (adding 3 isopentenyl units) | farnesyl diphosphate + 3 H+ + 3 isopentenyl diphosphate → 3 diphosphate + hexaprenyl diphosphate | cytoplasm | 2.5.1.83 | COQ1 [KLMA_60114] | -
r_1053: geranylgeranyl-diphosphate:isopentenyl-diphosphate transferase (adding 2 isopentenyl units) | geranylgeranyl diphosphate + 3 H+ + 2 isopentenyl diphosphate → 2 diphosphate + hexaprenyl diphosphate | cytoplasm | 2.5.1.82 | COQ1 [KLMA_60114] | -
r_1055: Isopentenyl-diphosphate delta3-delta2-isomerase | isopentenyl diphosphate ⇌ prenyl diphosphate | cytoplasm | 5.3.3.2 | IDI1 [KLMA_50036] | -
r_1056: Dimethylallyl-diphosphate:isopentenyl-diphosphate dimethylallyltranstransferase | isopentenyl diphosphate + prenyl diphosphate → diphosphate + geranyl diphosphate | cytoplasm | 2.5.1.1 | BTS1 [KLMA_10752] or FPS1 [KLMA_10389] | -
r_1057: Geranyl-diphosphate:isopentenyl-diphosphate geranyltrans-transferase | geranyl diphosphate + isopentenyl diphosphate → diphosphate + farnesyl diphosphate | cytoplasm | 2.5.1.10 | BTS1 [KLMA_10752] or FPS1 [KLMA_10389] | -
r_1058: trans,trans-Farnesyl-diphosphate:isopentenyl-diphosphate farnesyltranstransferase | farnesyl diphosphate + isopentenyl diphosphate → diphosphate + geranylgeranyl diphosphate | cytoplasm | 2.5.1.29 | BTS1 [KLMA_10752] | -
r_1062: (2E,6E)-farnesyl-diphosphate:isopentenyl-diphosphate cistransferase (adding 8 isopentenyl units) | farnesyl diphosphate + 8 isopentenyl diphosphate ⇌ di-trans,poly-cis-Undecaprenyl diphosphate + 8 diphosphate | cytoplasm | 2.5.1.31 | NUS1 [KLMA_60506] | -